Ptpn1 (protein tyrosine phosphatase, non-receptor type 1)
Rattus norvegicus, PhosphoSitePlus regulatory sites

Protein type: EC 3.1.3.48; Motility/polarity/chemotaxis; PHOSPHATASE; Phosphatase; Protein phosphatase, tyrosine (non-receptor)
UniProt: P20417

Modified sites with a known effect (1):
- Y152 phosphorylation: ISEDVKSyYTVRQLE | domain Y_phosphatase | function: phosphorylation | process: cell differentiation, inhibited; cell motility, inhibited; transcription, altered; signaling pathway regulation | note: Regulates bone regeneration; inhibits phosphorylation of FAK, STAT3, inhibits NOTCH signaling | PMID 33511306
